MNXR117787: 4,5-unsaturated pyranuronate lyase (ring-opening)

Reaction: 4-deoxy-L-erythro-hex-4-enopyranuronate = (4S,5S)-4,5-dihydroxy-2,6-dioxohexanoate
Mass and charge balanced.
Compounds:
- 4-deoxy-L-erythro-hex-4-enopyranuronate (MNXM147828; chebi:195276), C6H7O6, charge -1, SMILES O=C([O-])C1=C[C@H](O)[C@H](O)C(O)O1
- (4S,5S)-4,5-dihydroxy-2,6-dioxohexanoate (MNXM2750; chebi:57442), C6H7O6, charge -1, SMILES O=C[C@@H](O)[C@@H](O)CC(=O)C(=O)[O-]
EC numbers: 4.2.99.25 (unsaturated pyranuronate lyase)

The same reaction in each source database:
- KEGG R13197 (4,5-unsaturated pyranuronate lyase (ring-opening)): 4-Deoxy-L-erythro-hex-4-enopyranuronate <=> (4S,5S)-4,5-Dihydroxy-2,6-dioxohexanoate
- MetaCyc RXN-12877: 4-deoxy-L-erythro-hex-4-enopyranuronate => (4S,5S)-4,5-dihydroxy-2,6-dioxohexanoate
- Rhea 76571: 4-deoxy-L-erythro-hex-4-enopyranuronate = (4S,5S)-4,5-dihydroxy-2,6-dioxohexanoate
- ModelSEED rxn44120: 4-deoxy-L-erythro-hex-4-enopyranuronate = (4S,5S)-4,5-Dihydroxy-2,6-dioxohexanoate
